NPR3 (natriuretic peptide receptor C/guanylate cyclase C (atrionatriuretic peptide receptor C))
Signalling relations curated in SPIKE. Organism: Homo sapiens.

Interacts with: NPPA (IP) [PMID 16713569]